Kinetic measurements of one enzymatic reaction (part 5 of 10)
Rattus norvegicus: pyruvate kinase (EC 2.7.1.40), Pkm (P11980). Source: Pyruvate kinase isozymes in various tissues of rat, and increase of spleen-type pyruvate kinase in liver by injecting chromatins from spleen and tumor (PMID 939757).
  Phosphoenolpyruvate + ADP => Pyruvate + ATP; tissue spleen; activated by Fructose 1,6-bisphosphate; rate law Michaelis-Menten; pH 7.5, 24 °C; concentration(Phosphoenolpyruvate) 0 to 0.0006 M, Km(Phosphoenolpyruvate) 6e-05 M, concentration(ADP) 0.002 M, concentration(Fructose 1,6-bisphosphate) 0.0001 M
  ADP + Phosphoenolpyruvate => Pyruvate + ATP; tissue spleen; rate law Michaelis-Menten; pH 7.5, 24 °C; concentration(ADP) 0.002 M, Km(Phosphoenolpyruvate) 0.0002 M
  Phosphoenolpyruvate + ADP => Pyruvate + ATP; tissue spleen; activated by Fructose 1,6-bisphosphate; rate law Michaelis-Menten; pH 7.5, 24 °C; concentration(Fructose 1,6-bisphosphate) 0.0001 M, Km(Phosphoenolpyruvate) 6e-05 M, concentration(ADP) 0.002 M
  ADP + Phosphoenolpyruvate => Pyruvate + ATP; tissue spleen; rate law Hill Cooperativity; pH 7.5, 24 °C; S_half(Phosphoenolpyruvate) 0.0007 M, Hill coefficient(Phosphoenolpyruvate) 1.7, concentration(Phosphoenolpyruvate) 0 to 0.005 M, concentration(ADP) 0.002 M
  Phosphoenolpyruvate + ADP => Pyruvate + ATP; tissue spleen; activated by Fructose 1,6-bisphosphate; rate law Hill Cooperativity; pH 7.5, 24 °C; S_half(Phosphoenolpyruvate) 0.0005 M, concentration(Phosphoenolpyruvate) 0 to 0.005 M, concentration(ADP) 0.002 M, Hill coefficient(Phosphoenolpyruvate) 1.7, concentration(Fructose 1,6-bisphosphate) 0.0001 M
  ADP + Phosphoenolpyruvate => Pyruvate + ATP; tissue skeletal muscle; rate law Michaelis-Menten; pH 7.5, 24 °C; Km(Phosphoenolpyruvate) 6e-05 M, concentration(ADP) 0.002 M
  ADP + Phosphoenolpyruvate => Pyruvate + ATP; tissue skeletal muscle; activated by Fructose 1,6-bisphosphate; rate law Michaelis-Menten; pH 7.5, 24 °C; concentration(Fructose 1,6-bisphosphate) 0.0001 M, Km(Phosphoenolpyruvate) 6e-05 M, concentration(ADP) 0.002 M
  Phosphoenolpyruvate + ADP => Pyruvate + ATP; tissue rhodamine sarcoma; rate law Michaelis-Menten; pH 7.5, 24 °C; concentration(ADP) 0.002 M, Km(Phosphoenolpyruvate) 0.0002 M
  Phosphoenolpyruvate + ADP => ATP + Pyruvate; tissue rhodamine sarcoma; activated by Fructose 1,6-bisphosphate; rate law Michaelis-Menten; pH 7.5, 24 °C; Km(Phosphoenolpyruvate) 6e-05 M, concentration(Fructose 1,6-bisphosphate) 0.0001 M, concentration(ADP) 0.002 M
  ADP + Phosphoenolpyruvate => ATP + Pyruvate; tissue rhodamine sarcoma; rate law Michaelis-Menten; pH 7.5, 24 °C; Km(Phosphoenolpyruvate) 0.0002 M, concentration(ADP) 0.002 M
  ADP + Phosphoenolpyruvate => ATP + Pyruvate; tissue rhodamine sarcoma; activated by Fructose 1,6-bisphosphate; rate law Michaelis-Menten; pH 7.5, 24 °C; Km(Phosphoenolpyruvate) 6e-05 M, concentration(Fructose 1,6-bisphosphate) 0.0001 M, concentration(ADP) 0.002 M
  ADP + Phosphoenolpyruvate => Pyruvate + ATP; tissue rhodamine sarcoma; rate law Hill Cooperativity; pH 7.5, 24 °C; Hill coefficient(Phosphoenolpyruvate) 1.7, S_half(Phosphoenolpyruvate) 0.0007 M, concentration(ADP) 0.002 M
  ADP + Phosphoenolpyruvate => Pyruvate + ATP; tissue rhodamine sarcoma; activated by Fructose 1,6-bisphosphate; rate law Hill Cooperativity; pH 7.5, 24 °C; Hill coefficient(Phosphoenolpyruvate) 1.7, concentration(ADP) 0.002 M, concentration(Fructose 1,6-bisphosphate) 0.0001 M, S_half(Phosphoenolpyruvate) 0.0005 M
Rattus norvegicus: pyruvate kinase (EC 2.7.1.40), Pkm (P11980), Pklr (P12928). Source: Control of glucose utilization in working perfused rat heart (PMID 7929251).
  Phosphoenolpyruvate + ADP => ATP + Pyruvate; tissue heart; rate law Michaelis-Menten; pH 7.2, 38 °C; Km(Phosphoenolpyruvate) 0.00011 M, Vmax 0.009433 ± 0.00031 M s^-1
  ADP + Phosphoenolpyruvate => ATP + Pyruvate; tissue heart; rate law Michaelis-Menten; pH 7.2, 38 °C; Vmax 0.009433 ± 0.00031 M s^-1, Km(ADP) 0.000268 M
Rattus norvegicus: pyruvate kinase (EC 2.7.1.40), Pklr (P12928). Source: Nucleotide specificity of pyruvate kinase and phosphoenolpyruvate carboxykinase (PMID 1009117).
  ADP + Phosphoenolpyruvate => Pyruvate + ATP; tissue liver; rate law Michaelis-Menten; pH 7.4, 25 °C; Vmax 8.167e-06 mol s^-1 g^-1, Km(ADP) 0.00039 M, concentration(Phosphoenolpyruvate) 0.0005 M
  Phosphoenolpyruvate + ADP => ATP + Pyruvate; tissue kidney; rate law Michaelis-Menten; pH 7.4, 25 °C; Km(ADP) 0.00042 M, Vmax 1.1e-05 mol s^-1 g^-1, concentration(Phosphoenolpyruvate) 0.0005 M
Rattus norvegicus: pyruvate kinase (EC 2.7.1.40), Pklr (P12928). Source: Dephosphorylation of L-pyruvate kinase during rat liver hepatocyte isolation (PMID 2981507).
  ADP + Phosphoenolpyruvate => Pyruvate + ATP; tissue hepatocyte; pH 7.5, 30 °C; concentration(ADP) 0.001 M, Vmax 1.133e-06 ± 1e-07 mol s^-1 g^-1, Ki(ATP) 0.00015 ± 3e-05 M, S_half(Phosphoenolpyruvate) 0.00099 ± 8e-05 M, concentration(Phosphoenolpyruvate) 0.0002 to 0.004 M
  Phosphoenolpyruvate + ADP => Pyruvate + ATP; tissue hepatocyte; pH 7.5, 30 °C; concentration(Phosphoenolpyruvate) 0.0002 to 0.004 M, S_half(Phosphoenolpyruvate) 0.00066 ± 0.0001 M, concentration(ADP) 0.001 M, Vmax 9.667e-07 ± 8.333e-08 mol s^-1 g^-1, Ki(ATP) 0.00033 ± 3e-05 M
  Phosphoenolpyruvate + ADP => ATP + Pyruvate; tissue hepatocyte; pH 7.5, 30 °C; concentration(Phosphoenolpyruvate) 0.0002 to 0.004 M, Ki(ATP) 0.00036 ± 2e-05 M, Vmax 1.017e-06 ± 8.333e-08 mol s^-1 g^-1, S_half(Phosphoenolpyruvate) 0.00064 ± 0.0001 M, concentration(ADP) 0.001 M
  ADP + Phosphoenolpyruvate => Pyruvate + ATP; tissue hepatocyte; pH 7.5, 30 °C; Ki(ATP) 0.00015 to 0.0002 M, concentration(ADP) 0.001 M, Vmax 1e-06 to 1.033e-06 mol s^-1 g^-1, concentration(Phosphoenolpyruvate) 0.0002 to 0.004 M, S_half(Phosphoenolpyruvate) 0.0011 to 0.0014 M
  ADP + Phosphoenolpyruvate => ATP + Pyruvate; tissue hepatocyte; pH 7.5, 30 °C; Ki(ATP) 0.00034 ± 2e-05 M, concentration(ADP) 0.001 M, concentration(Phosphoenolpyruvate) 0.0002 to 0.004 M, Vmax 6.667e-07 ± 1e-07 mol s^-1 g^-1, S_half(Phosphoenolpyruvate) 0.00058 ± 6e-05 M
  Phosphoenolpyruvate + ADP => ATP + Pyruvate; tissue hepatocyte; concentration(ADP) 0.001 M, S_half(Phosphoenolpyruvate) 0.0009 M, concentration(Phosphoenolpyruvate) 0.0002 to 0.004 M
  ADP + Phosphoenolpyruvate => Pyruvate + ATP; tissue hepatocyte; S_half(Phosphoenolpyruvate) 0.00076 M, concentration(ADP) 0.001 M, concentration(Phosphoenolpyruvate) 0.0002 to 0.004 M
  ADP + Phosphoenolpyruvate => ATP + Pyruvate; tissue hepatocyte; concentration(ADP) 0.001 M, S_half(Phosphoenolpyruvate) 0.00064 M, concentration(Phosphoenolpyruvate) 0.0002 to 0.004 M
  ADP + Phosphoenolpyruvate => Pyruvate + ATP; tissue hepatocyte; S_half(Phosphoenolpyruvate) 0.0007 M, concentration(Phosphoenolpyruvate) 0.0002 to 0.004 M, concentration(ADP) 0.001 M
  Phosphoenolpyruvate + ADP => ATP + Pyruvate; tissue hepatocyte; concentration(Phosphoenolpyruvate) 0.0002 to 0.004 M, S_half(Phosphoenolpyruvate) 0.00088 M, concentration(ADP) 0.001 M
  Phosphoenolpyruvate + ADP => ATP + Pyruvate; tissue hepatocyte; S_half(Phosphoenolpyruvate) 0.00056 M, concentration(Phosphoenolpyruvate) 0.0002 to 0.004 M, concentration(ADP) 0.001 M
  Phosphoenolpyruvate + ADP => Pyruvate + ATP; tissue hepatocyte; concentration(ADP) 0.001 M, S_half(Phosphoenolpyruvate) 0.00057 M, concentration(Phosphoenolpyruvate) 0.0002 to 0.004 M
  Phosphoenolpyruvate + ADP => Pyruvate + ATP; tissue hepatocyte; concentration(Phosphoenolpyruvate) 0.0002 to 0.004 M, S_half(Phosphoenolpyruvate) 0.00096 M, concentration(ADP) 0.001 M
  ADP + Phosphoenolpyruvate => ATP + Pyruvate; tissue hepatocyte; concentration(Phosphoenolpyruvate) 0.0002 to 0.004 M, concentration(ADP) 0.001 M, S_half(Phosphoenolpyruvate) 0.00094 M
  ADP + Phosphoenolpyruvate => Pyruvate + ATP; tissue hepatocyte; concentration(ADP) 0.001 M, S_half(Phosphoenolpyruvate) 0.00094 M, concentration(Phosphoenolpyruvate) 0.0002 to 0.004 M
Rattus norvegicus: pyruvate kinase (EC 2.7.1.40), Pklr (P12928). Source: A comparison of kinetic parameters obtained with three major non-interconvertible isozymes of rat pyruvate kinase (PMID 4352423).
  Phosphoenolpyruvate + ADP => ATP + Pyruvate; tissue liver; inhibited by L-Alanine; rate law Inhibition; pH 6.5, 37 °C; concentration(L-Alanine) 0 to 4.8, Ki(L-Alanine) 0.00022 M, concentration(ADP) 0.00043 M
  ADP + Phosphoenolpyruvate => ATP + Pyruvate; tissue liver; inhibited by L-Phenylalanine; rate law Inhibition; pH 6.5, 37 °C; Ki(L-Phenylalanine) 0.0024 M, concentration(L-Phenylalanine) 0 to 0.0055 M, concentration(ADP) 0.00043 M
  ADP + Phosphoenolpyruvate => Pyruvate + ATP; tissue liver; rate law Product inhibition; pH 6.5, 37 °C; concentration(ADP) 0.00043 M, concentration(ATP) 0 to 0.005 M, Ki(ATP) 0.00015 M
  ADP + Phosphoenolpyruvate => Pyruvate + ATP; tissue liver; activated by Fructose 1,6-bisphosphate; rate law Hill Cooperativity; pH 6.5, 37 °C; Hill coefficient(Phosphoenolpyruvate) 2 to 3, concentration(Fructose 1,6-bisphosphate) 5e-05 M, S_half(Phosphoenolpyruvate) 6.9e-05 M, concentration(Phosphoenolpyruvate) 0.0002 to 0.00165 M, concentration(ADP) 5e-05 to 0.0013 M, Activation constant(Fructose 1,6-bisphosphate) 2e-06 M
  Phosphoenolpyruvate + ADP => Pyruvate + ATP; tissue liver; activated by Fructose 1,6-bisphosphate; rate law Michaelis-Menten; pH 6.5, 37 °C; concentration(ADP) 0 to 0.0054 M, concentration(Phosphoenolpyruvate) 2e-05 to 0.002 M, Km(ADP) 0.000125 M, concentration(Fructose 1,6-bisphosphate) 5e-05 M
Rattus norvegicus: pyruvate kinase (EC 2.7.1.40), Pklr (P12928). Source: On the regulation and allosteric model of L-type pyruvate kinase from rat liver (PMID 4441489).
  Phosphoenolpyruvate + ADP => Pyruvate + ATP; tissue liver; activated by Fructose 1,6-bisphosphate; cofactor Mg2+; rate law Hill Cooperativity; pH 7.5, 22 °C; concentration(Mg2+) 0.02 M, concentration(ADP) 0.001 M, Hill coefficient(Fructose 1,6-bisphosphate) 2.6, concentration(Phosphoenolpyruvate) 0.0001 M, S_half(Fructose 1,6-bisphosphate) 1.2e-06 M, concentration(Fructose 1,6-bisphosphate) 0 to 2e-05 M
  Phosphoenolpyruvate + ADP => Pyruvate + ATP; tissue liver; activated by Fructose 1,6-bisphosphate; inhibited by Alanine; cofactor Mg2+; rate law Hill Cooperativity; pH 7.5, 22 °C; concentration(ADP) 0.001 M, S_half(Fructose 1,6-bisphosphate) 3.2e-06 M, concentration(Alanine) 0.001 M, Hill coefficient(Fructose 1,6-bisphosphate) 2.6, concentration(Mg2+) 0.02 M, concentration(Phosphoenolpyruvate) 0.0001 M, concentration(Fructose 1,6-bisphosphate) 0 to 2e-05 M
  Phosphoenolpyruvate + ADP => ATP + Pyruvate; tissue liver; activated by Fructose 1,6-bisphosphate; cofactor Mg2+; rate law Hill Cooperativity; pH 7.5, 22 °C; S_half(Fructose 1,6-bisphosphate) 1.8e-06 M, concentration(Mg2+) 0.02 M, concentration(ATP) 0.002 M, concentration(Phosphoenolpyruvate) 0.0001 M, concentration(Fructose 1,6-bisphosphate) 0 to 2e-05 M, Hill coefficient(Fructose 1,6-bisphosphate) 2.8, concentration(ADP) 0.001 M
  Phosphoenolpyruvate + ADP => ATP + Pyruvate; tissue liver; activated by Fructose 1,6-bisphosphate; inhibited by Alanine; cofactor Mg2+; rate law Hill Cooperativity; pH 7.5, 22 °C; S_half(Fructose 1,6-bisphosphate) 4.5e-06 M, concentration(Alanine) 0.001 M, concentration(Phosphoenolpyruvate) 0.0001 M, Hill coefficient(Fructose 1,6-bisphosphate) 3.9, concentration(Mg2+) 0.02 M, concentration(ADP) 0.001 M, concentration(Fructose 1,6-bisphosphate) 0 to 2e-05 M, concentration(ATP) 0.002 M
  ADP + Phosphoenolpyruvate => Pyruvate + ATP; tissue liver; activated by Glucose 1,6-bisphosphate; cofactor Mg2+; rate law Hill Cooperativity; pH 7.5, 22 °C; concentration(Phosphoenolpyruvate) 0.0001 M, Hill coefficient(Glucose 1,6-bisphosphate) 2.7, concentration(Glucose 1,6-bisphosphate) 0 to 0.001 M, S_half(Glucose 1,6-bisphosphate) 0.00012 M, concentration(ADP) 0.001 M, concentration(Mg2+) 0.02 M
  Phosphoenolpyruvate + ADP => ATP + Pyruvate; tissue liver; activated by Glucose 1,6-bisphosphate; inhibited by Alanine; cofactor Mg2+; rate law Hill Cooperativity; pH 7.5, 22 °C; concentration(Mg2+) 0.02 M, concentration(ADP) 0.001 M, S_half(Glucose 1,6-bisphosphate) 0.00029 M, concentration(Alanine) 0.001 M, concentration(Phosphoenolpyruvate) 0.0001 M, concentration(Glucose 1,6-bisphosphate) 0 to 0.001 M, Hill coefficient(Glucose 1,6-bisphosphate) 3.3
  ADP + Phosphoenolpyruvate => ATP + Pyruvate; tissue liver; activated by Glucose 1,6-bisphosphate; cofactor Mg2+; rate law Hill Cooperativity; pH 7.5, 22 °C; concentration(ADP) 0.001 M, S_half(Glucose 1,6-bisphosphate) 0.00031 M, concentration(Phosphoenolpyruvate) 0.0001 M, concentration(Mg2+) 0.02 M, Hill coefficient(Glucose 1,6-bisphosphate) 2, concentration(Glucose 1,6-bisphosphate) 0 to 0.001 M, concentration(ATP) 0.002 M
  ADP + Phosphoenolpyruvate => ATP + Pyruvate; tissue liver; activated by Glucose 6-phosphate; cofactor Mg2+; rate law Hill Cooperativity; pH 7.5, 22 °C; concentration(ADP) 0.001 M, concentration(Mg2+) 0.02 M, Hill coefficient(Glucose 6-phosphate) 2.7, concentration(Phosphoenolpyruvate) 0.0001 M, S_half(Glucose 6-phosphate) 0.00019 M
  Phosphoenolpyruvate + ADP => Pyruvate + ATP; tissue liver; activated by Glucose 6-phosphate; inhibited by Alanine; cofactor Mg2+; rate law Hill Cooperativity; pH 7.5, 22 °C; concentration(Phosphoenolpyruvate) 0.0001 M, concentration(Alanine) 0.001 M, concentration(ADP) 0.001 M, Hill coefficient(Glucose 6-phosphate) 2.4, S_half(Glucose 6-phosphate) 0.00059 M, concentration(Mg2+) 0.02 M
  ADP + Phosphoenolpyruvate => Pyruvate + ATP; tissue liver; activated by Glucose 6-phosphate; cofactor Mg2+; rate law Hill Cooperativity; pH 7.5, 22 °C; concentration(Phosphoenolpyruvate) 0.0001 M, Hill coefficient(Glucose 6-phosphate) 1.9, concentration(Mg2+) 0.02 M, concentration(ATP) 0.002 M, concentration(ADP) 0.001 M, S_half(Glucose 6-phosphate) 0.00059 M
  ADP + Phosphoenolpyruvate => Pyruvate + ATP; tissue liver; activated by Fructose 1,6-bisphosphate; cofactor Mg2+; rate law Hill Cooperativity; pH 7.5, 22 °C; Hill coefficient(Fructose 1,6-bisphosphate) 2.1, concentration(ADP) 0.001 M, concentration(Phosphoenolpyruvate) 0.00025 M, concentration(Mg2+) 0.02 M, concentration(Fructose 1,6-bisphosphate) 0 to 2e-05 M, S_half(Fructose 1,6-bisphosphate) 1.2e-06 M
  ADP + Phosphoenolpyruvate => ATP + Pyruvate; tissue liver; activated by Fructose 1,6-bisphosphate; inhibited by Alanine; cofactor Mg2+; rate law Hill Cooperativity; pH 7.5, 22 °C; concentration(Mg2+) 0.02 M, Hill coefficient(Fructose 1,6-bisphosphate) 2.9, concentration(ADP) 0.001 M, concentration(Fructose 1,6-bisphosphate) 0 to 2e-05 M, concentration(Alanine) 0.001 M, concentration(Phosphoenolpyruvate) 0.00025 M, S_half(Fructose 1,6-bisphosphate) 3.6e-06 M
  Phosphoenolpyruvate + ADP => ATP + Pyruvate; tissue liver; activated by Fructose 1,6-bisphosphate; cofactor Mg2+; rate law Hill Cooperativity; pH 7.5, 22 °C; Hill coefficient(Fructose 1,6-bisphosphate) 2.8, S_half(Fructose 1,6-bisphosphate) 2e-06 M, concentration(ATP) 0.002 M, concentration(Fructose 1,6-bisphosphate) 0 to 2e-05 M, concentration(Mg2+) 0.02 M, concentration(Phosphoenolpyruvate) 0.00025 M, concentration(ADP) 0.001 M
  Phosphoenolpyruvate + ADP => ATP + Pyruvate; tissue liver; activated by Fructose 1,6-bisphosphate; inhibited by Alanine; cofactor Mg2+; rate law Hill Cooperativity; pH 7.5, 22 °C; concentration(ADP) 0.001 M, concentration(ATP) 0.002 M, concentration(Alanine) 0.001 M, concentration(Mg2+) 0.02 M, Hill coefficient(Fructose 1,6-bisphosphate) 3, concentration(Fructose 1,6-bisphosphate) 0 to 2e-05 M, S_half(Fructose 1,6-bisphosphate) 5e-06 M, concentration(Phosphoenolpyruvate) 0.00025 M
  ADP + Phosphoenolpyruvate => Pyruvate + ATP; tissue liver; activated by Glucose 1,6-bisphosphate; cofactor Mg2+; rate law Hill Cooperativity; pH 7.5, 22 °C; S_half(Glucose 1,6-bisphosphate) 7e-05 M, concentration(Phosphoenolpyruvate) 0.00025 M, concentration(Glucose 1,6-bisphosphate) 0 to 0.001 M, concentration(Mg2+) 0.02 M, concentration(ADP) 0.001 M, Hill coefficient(Glucose 1,6-bisphosphate) 2
  Phosphoenolpyruvate + ADP => ATP + Pyruvate; tissue liver; activated by Glucose 1,6-bisphosphate; inhibited by Alanine; cofactor Mg2+; rate law Hill Cooperativity; pH 7.5, 22 °C; concentration(Mg2+) 0.02 M, Hill coefficient(Glucose 1,6-bisphosphate) 2.9, concentration(Phosphoenolpyruvate) 0.00025 M, S_half(Glucose 1,6-bisphosphate) 0.00021 M, concentration(Glucose 1,6-bisphosphate) 0 to 0.001 M, concentration(ADP) 0.001 M, concentration(Alanine) 0.001 M
  ADP + Phosphoenolpyruvate => Pyruvate + ATP; tissue liver; activated by Glucose 1,6-bisphosphate; cofactor Mg2+; rate law Hill Cooperativity; pH 7.5, 22 °C; Hill coefficient(Glucose 1,6-bisphosphate) 2.1, concentration(Glucose 1,6-bisphosphate) 0 to 0.001 M, concentration(Phosphoenolpyruvate) 0.00025 M, concentration(Mg2+) 0.02 M, concentration(ATP) 0.002 M, concentration(ADP) 0.001 M, S_half(Glucose 1,6-bisphosphate) 0.00023 M
  ADP + Phosphoenolpyruvate => ATP + Pyruvate; tissue liver; activated by Glucose 1,6-bisphosphate; inhibited by Alanine; cofactor Mg2+; rate law Hill Cooperativity; pH 7.5, 22 °C; concentration(Mg2+) 0.02 M, concentration(ATP) 0.002 M, concentration(Phosphoenolpyruvate) 0.00025 M, concentration(ADP) 0.001 M, concentration(Glucose 1,6-bisphosphate) 0 to 0.001 M, Hill coefficient(Glucose 1,6-bisphosphate) 3, concentration(Alanine) 0.001 M, S_half(Glucose 1,6-bisphosphate) 0.0006 M
  ADP + Phosphoenolpyruvate => Pyruvate + ATP; tissue liver; activated by Glucose 6-phosphate; cofactor Mg2+; rate law Hill Cooperativity; pH 7.5, 22 °C; S_half(Glucose 6-phosphate) 7e-05 M, concentration(Phosphoenolpyruvate) 0.00025 M, concentration(Mg2+) 0.02 M, concentration(ADP) 0.001 M, Hill coefficient(Glucose 6-phosphate) 2.1
  Phosphoenolpyruvate + ADP => ATP + Pyruvate; tissue liver; activated by Glucose 6-phosphate; inhibited by Alanine; cofactor Mg2+; rate law Hill Cooperativity; pH 7.5, 22 °C; concentration(Alanine) 0.001 M, concentration(ADP) 0.001 M, Hill coefficient(Glucose 6-phosphate) 2.9, S_half(Glucose 6-phosphate) 0.0002 M, concentration(Mg2+) 0.02 M, concentration(Phosphoenolpyruvate) 0.00025 M
  ADP + Phosphoenolpyruvate => ATP + Pyruvate; tissue liver; activated by Glucose 6-phosphate; cofactor Mg2+; rate law Hill Cooperativity; pH 7.5, 22 °C; Hill coefficient(Glucose 6-phosphate) 2.2, concentration(Phosphoenolpyruvate) 0.00025 M, concentration(ATP) 0.002 M, concentration(Mg2+) 0.02 M, concentration(ADP) 0.001 M, S_half(Glucose 6-phosphate) 0.00023 M
  ADP + Phosphoenolpyruvate => Pyruvate + ATP; tissue liver; activated by Glucose 6-phosphate; inhibited by Alanine; cofactor Mg2+; rate law Hill Cooperativity; pH 7.5, 22 °C; concentration(ADP) 0.001 M, concentration(Phosphoenolpyruvate) 0.00025 M, concentration(ATP) 0.002 M, Hill coefficient(Glucose 6-phosphate) 3, concentration(Alanine) 0.001 M, S_half(Glucose 6-phosphate) 0.0006 M, concentration(Mg2+) 0.02 M
  Phosphoenolpyruvate + ADP => ATP + Pyruvate; tissue liver; activated by Fructose 1,6-bisphosphate; cofactor Mg2+; rate law Hill Cooperativity; pH 7.5, 22 °C; concentration(Mg2+) 0.02 M, concentration(ADP) 0.001 M, concentration(Fructose 1,6-bisphosphate) 0 to 2e-05 M, concentration(Phosphoenolpyruvate) 0.0005 M, S_half(Fructose 1,6-bisphosphate) 4e-07 M, Hill coefficient(Fructose 1,6-bisphosphate) 1.1
  Phosphoenolpyruvate + ADP => Pyruvate + ATP; tissue liver; activated by Fructose 1,6-bisphosphate; inhibited by Alanine; cofactor Mg2+; rate law Hill Cooperativity; pH 7.5, 22 °C; concentration(Phosphoenolpyruvate) 0.0005 M, concentration(Fructose 1,6-bisphosphate) 0 to 2e-05 M, concentration(Mg2+) 0.02 M, Hill coefficient(Fructose 1,6-bisphosphate) 1.9, concentration(Alanine) 0.001 M, S_half(Fructose 1,6-bisphosphate) 2.1e-06 M, concentration(ADP) 0.001 M
  ADP + Phosphoenolpyruvate => ATP + Pyruvate; tissue liver; activated by Fructose 1,6-bisphosphate; cofactor Mg2+; rate law Hill Cooperativity; pH 7.5, 22 °C; S_half(Fructose 1,6-bisphosphate) 1.5e-06 M, Hill coefficient(Fructose 1,6-bisphosphate) 2.3, concentration(ATP) 0.002 M, concentration(ADP) 0.001 M, concentration(Mg2+) 0.02 M, concentration(Phosphoenolpyruvate) 0.0005 M, concentration(Fructose 1,6-bisphosphate) 0 to 2e-05 M
  ADP + Phosphoenolpyruvate => ATP + Pyruvate; tissue liver; activated by Fructose 1,6-bisphosphate; inhibited by Alanine; cofactor Mg2+; rate law Hill Cooperativity; pH 7.5, 22 °C; concentration(Phosphoenolpyruvate) 0.0005 M, concentration(Fructose 1,6-bisphosphate) 0 to 2e-05 M, S_half(Fructose 1,6-bisphosphate) 4.5e-06 M, concentration(ADP) 0.001 M, concentration(Alanine) 0.001 M, concentration(Mg2+) 0.02 M, Hill coefficient(Fructose 1,6-bisphosphate) 2.3, concentration(ATP) 0.002 M
  Phosphoenolpyruvate + ADP => Pyruvate + ATP; tissue liver; activated by Fructose 6-phosphate; cofactor Mg2+; concentration(Phosphoenolpyruvate) 0.0005 M, S_half(Fructose 6-phosphate) 0.0009 M, concentration(Mg2+) 0.02 M, concentration(ADP) 0.001 M
  Phosphoenolpyruvate + ADP => Pyruvate + ATP; tissue liver; activated by Fructose 6-phosphate; cofactor Mg2+; concentration(ATP) 0.002 M, S_half(Fructose 6-phosphate) 0.0015 M, concentration(Phosphoenolpyruvate) 0.0005 M, concentration(Mg2+) 0.02 M, concentration(ADP) 0.001 M
  Phosphoenolpyruvate + ADP => Pyruvate + ATP; tissue liver; activated by Glucose 1,6-bisphosphate; cofactor Mg2+; rate law Hill Cooperativity; pH 7.5, 22 °C; concentration(ADP) 0.001 M, concentration(Glucose 1,6-bisphosphate) 0 to 0.001 M, S_half(Glucose 1,6-bisphosphate) 5e-05 M, concentration(Phosphoenolpyruvate) 0.0005 M, concentration(Mg2+) 0.02 M, Hill coefficient(Glucose 1,6-bisphosphate) 1.6
  ADP + Phosphoenolpyruvate => Pyruvate + ATP; tissue liver; activated by Glucose 1,6-bisphosphate; inhibited by Alanine; cofactor Mg2+; rate law Hill Cooperativity; pH 7.5, 22 °C; concentration(Glucose 1,6-bisphosphate) 0 to 0.001 M, concentration(Phosphoenolpyruvate) 0.0005 M, concentration(ADP) 0.001 M, concentration(Alanine) 0.001 M, S_half(Glucose 1,6-bisphosphate) 0.00017 M, Hill coefficient(Glucose 1,6-bisphosphate) 2.2, concentration(Mg2+) 0.02 M
  ADP + Phosphoenolpyruvate => Pyruvate + ATP; tissue liver; activated by Glucose 1,6-bisphosphate; cofactor Mg2+; rate law Hill Cooperativity; pH 7.5, 22 °C; concentration(Glucose 1,6-bisphosphate) 0 to 0.001 M, concentration(ATP) 0.002 M, concentration(ADP) 0.001 M, Hill coefficient(Glucose 1,6-bisphosphate) 2.1, S_half(Glucose 1,6-bisphosphate) 0.00017 M, concentration(Phosphoenolpyruvate) 0.0005 M, concentration(Mg2+) 0.02 M
  Phosphoenolpyruvate + ADP => ATP + Pyruvate; tissue liver; activated by Glucose 1,6-bisphosphate; inhibited by Alanine; cofactor Mg2+; rate law Hill Cooperativity; pH 7.5, 22 °C; concentration(Alanine) 0.001 M, concentration(Mg2+) 0.02 M, concentration(ATP) 0.002 M, Hill coefficient(Glucose 1,6-bisphosphate) 3.1, concentration(ADP) 0.001 M, concentration(Glucose 1,6-bisphosphate) 0 to 0.001 M, S_half(Glucose 1,6-bisphosphate) 0.0005 M, concentration(Phosphoenolpyruvate) 0.0005 M
  ADP + Phosphoenolpyruvate => ATP + Pyruvate; tissue liver; activated by Glucose 6-phosphate; cofactor Mg2+; rate law Hill Cooperativity; pH 7.5, 22 °C; concentration(ADP) 0.001 M, S_half(Glucose 6-phosphate) 5e-05 M, Hill coefficient(Glucose 6-phosphate) 1.5, concentration(Mg2+) 0.02 M, concentration(Phosphoenolpyruvate) 0.0005 M
  Phosphoenolpyruvate + ADP => Pyruvate + ATP; tissue liver; activated by Glucose 6-phosphate; inhibited by Alanine; cofactor Mg2+; rate law Hill Cooperativity; pH 7.5, 22 °C; concentration(Alanine) 0.001 M, concentration(ADP) 0.001 M, concentration(Phosphoenolpyruvate) 0.0005 M, S_half(Glucose 6-phosphate) 0.00017 M, concentration(Mg2+) 0.02 M, Hill coefficient(Glucose 6-phosphate) 1.9
  ADP + Phosphoenolpyruvate => Pyruvate + ATP; tissue liver; activated by Glucose 6-phosphate; cofactor Mg2+; rate law Hill Cooperativity; pH 7.5, 22 °C; concentration(Mg2+) 0.02 M, S_half(Glucose 6-phosphate) 0.00017 M, concentration(Phosphoenolpyruvate) 0.0005 M, concentration(ADP) 0.001 M, Hill coefficient(Glucose 6-phosphate) 2, concentration(ATP) 0.002 M
  ADP + Phosphoenolpyruvate => Pyruvate + ATP; tissue liver; activated by Glucose 6-phosphate; inhibited by Alanine; cofactor Mg2+; rate law Hill Cooperativity; pH 7.5, 22 °C; S_half(Glucose 6-phosphate) 0.0005 M, concentration(ADP) 0.001 M, concentration(Alanine) 0.001 M, Hill coefficient(Glucose 6-phosphate) 3.2, concentration(Mg2+) 0.02 M, concentration(Phosphoenolpyruvate) 0.0005 M, concentration(ATP) 0.002 M
  ADP + Phosphoenolpyruvate => Pyruvate + ATP; tissue liver; activated by Phosphate; cofactor Mg2+; rate law Hill Cooperativity; pH 7.5, 22 °C; Hill coefficient(Phosphate) 3.2, concentration(ADP) 0.001 M, S_half(Phosphate) 0.016 M, concentration(Phosphoenolpyruvate) 0.0005 M, concentration(Mg2+) 0.02 M
Rattus norvegicus: pyruvate kinase (EC 2.7.1.40), Pklr (P12928). Source: Kinetics of the activation of rat liver pyruvate kinase by fructose 1,6-diphosphate and methods for characterizing hysteretic transitions (PMID 4455195).
  Phosphoenolpyruvate + ADP => ATP + Pyruvate; tissue liver; activated by D-Fructose 1,6-bisphosphate; inhibited by L-Alanine; rate law Pseudo first order transition of enzyme into active form; pH 7.5, 25 °C; concentration(Phosphoenolpyruvate) 0.00015 M, Vmax 0.006467 katal g^-1, Km(Phosphoenolpyruvate) 0.000133 ± 2e-06 M, concentration(D-Fructose 1,6-bisphosphate) 2e-05 M, concentration(L-Alanine) 0.0005 M, concentration(unknown compound) 0.000181 to 0.0512 mg/ml, concentration(ADP) 0.0015 M, concentration(ATP) 0.00175 M, rate const. 0.241 ± 0.003 s^-1
  ADP + Phosphoenolpyruvate => Pyruvate + ATP; tissue liver; activated by D-Fructose 1,6-bisphosphate; inhibited by L-Alanine; concentration(Phosphoenolpyruvate) 0.00015 M, concentration(ADP) 0.0015 M, concentration(Enzyme) 0.0512 mg/ml, concentration(D-Fructose 1,6-bisphosphate) 0 M, Vmax 1.017e-05 katal g^-1, concentration(ATP) 0.00175 M, concentration(L-Alanine) 0.0005 M
  ADP + Phosphoenolpyruvate => ATP + Pyruvate; tissue liver; activated by D-Fructose 1,6-bisphosphate; inhibited by L-Alanine; rate law Pseudo first order transition of enzyme into active form; pH 7.5, 25 °C; concentration(unknown compound) 0.0512 mg/ml, concentration(Phosphoenolpyruvate) 0.00015 M, concentration(L-Alanine) 0.0005 M, concentration(D-Fructose 1,6-bisphosphate) 2e-05 M, rate const. 0.209 s^-1, concentration(ATP) 0.00175 M, Km(Phosphoenolpyruvate) 0.000133 ± 2e-06 M, concentration(ADP) 0.0015 M, Vmax 0.00065 katal g^-1
  ADP + Phosphoenolpyruvate => ATP + Pyruvate; tissue liver; activated by D-Fructose 1,6-bisphosphate; inhibited by L-Alanine; rate law Pseudo first order transition of enzyme into active form; pH 7.5, 25 °C; Km(Phosphoenolpyruvate) 0.000133 ± 2e-06 M, rate const. 1.53 s^-1, concentration(L-Alanine) 0.0005 M, concentration(unknown compound) 0.0512 mg/ml, concentration(ADP) 0.0015 M, concentration(Phosphoenolpyruvate) 0.00015 M, Vmax 0.00185 katal g^-1, concentration(D-Fructose 1,6-bisphosphate) 5e-05 M, concentration(ATP) 0.00175 M
  Phosphoenolpyruvate + ADP => ATP + Pyruvate; tissue liver; activated by D-Fructose 1,6-bisphosphate; inhibited by L-Alanine; rate law Pseudo first order transition of enzyme into active form; pH 7.5, 25 °C; rate const. 3.83 s^-1, concentration(L-Alanine) 0.0005 M, concentration(ADP) 0.0015 M, concentration(D-Fructose 1,6-bisphosphate) 0.0001 M, concentration(unknown compound) 0.0512 mg/ml, Km(Phosphoenolpyruvate) 0.000133 ± 2e-06 M, concentration(ATP) 0.00175 M, Vmax 0.002733 katal g^-1, concentration(Phosphoenolpyruvate) 0.00015 M
  ADP + Phosphoenolpyruvate => ATP + Pyruvate; tissue liver; activated by D-Fructose 1,6-bisphosphate; inhibited by L-Alanine; rate law Pseudo first order transition of enzyme into active form; pH 7.5, 25 °C; rate const. 12.11 s^-1, concentration(Phosphoenolpyruvate) 0.00015 M, concentration(ATP) 0.00175 M, concentration(ADP) 0.0015 M, concentration(L-Alanine) 0.0005 M, concentration(D-Fructose 1,6-bisphosphate) 0.001 M, Km(Phosphoenolpyruvate) 0.000133 ± 2e-06 M, Vmax 0.00345 katal g^-1, concentration(unknown compound) 0.0512 mg/ml
Rattus norvegicus: pyruvate kinase (EC 2.7.1.40), Pklr (P12928). Source: Comparison of the properties of two forms of pyruvate kinase in rat liver and determination of their separate activities during development (PMID 4631223).
  Phosphoenolpyruvate + ADP => ATP + Pyruvate; tissue liver; rate law Hill Cooperativity; pH 7, 30 °C; S_half(Phosphoenolpyruvate) 0.0055 M, specific enz. activity 5e-06 to 5.5e-06 katal g^-1, Hill coefficient(Phosphoenolpyruvate) 3 to 5.7, concentration(ADP) 0.001 M
  Phosphoenolpyruvate + ADP => ATP + Pyruvate; tissue liver; rate law Hill Cooperativity; pH 7, 30 °C; S_half(Phosphoenolpyruvate) 0.0058 M, specific enz. activity 5e-06 to 5.5e-06 katal g^-1, concentration(ADP) 0.001 M, Hill coefficient(Phosphoenolpyruvate) 2.9
  Phosphoenolpyruvate + ADP => ATP + Pyruvate; tissue liver; activated by Fructose 1,6-bisphosphate; rate law Michaelis-Menten; pH 7, 30 °C; concentration(ADP) 0.001 M, concentration(Fructose 1,6-bisphosphate) 0.0005 M, Km(Phosphoenolpyruvate) 6.5e-05 M, specific enz. activity 5e-06 to 5.5e-06 katal g^-1
  ADP + Phosphoenolpyruvate => ATP + Pyruvate; tissue liver; activated by Fructose 1,6-bisphosphate; rate law Michaelis-Menten; pH 7, 30 °C; specific enz. activity 5e-06 to 5.5e-06 katal g^-1, Km(Phosphoenolpyruvate) 8e-05 M, concentration(ADP) 0.001 M, concentration(Fructose 1,6-bisphosphate) 0.0005 M
  ADP + Phosphoenolpyruvate => ATP + Pyruvate; tissue liver; rate law Michaelis-Menten; pH 7, 30 °C; concentration(Phosphoenolpyruvate) 0.001 M, Km(ADP) 0.00028 M, specific enz. activity 5e-06 to 5.5e-06 katal g^-1
  Phosphoenolpyruvate + ADP => ATP + Pyruvate; tissue liver; rate law Michaelis-Menten; pH 7, 30 °C; concentration(Phosphoenolpyruvate) 0.001 M, specific enz. activity 5e-06 to 5.5e-06 katal g^-1, Km(ADP) 0.0008 M
  ADP + Phosphoenolpyruvate => ATP + Pyruvate; tissue liver; IC50(ATP) 0.00014 to 0.00038 M, concentration(Phosphoenolpyruvate) 0.001 M, concentration(ADP) 0.001 M
  ADP + Phosphoenolpyruvate => Pyruvate + ATP; tissue liver; inhibited by Cu2+; IC50(Cu2+) 2.1e-05 M, concentration(Phosphoenolpyruvate) 0.001 M, concentration(ADP) 0.001 M
  ADP + Phosphoenolpyruvate => Pyruvate + ATP; tissue liver; inhibited by Cu2+; IC50(Cu2+) 4.8e-05 M, concentration(ADP) 0.001 M, concentration(Phosphoenolpyruvate) 0.001 M
  Phosphoenolpyruvate + ADP => ATP + Pyruvate; tissue liver; rate law Hill Cooperativity; pH 7, 30 °C; S_half(Phosphoenolpyruvate) 0.0004 M, Hill coefficient(Phosphoenolpyruvate) 3.5, concentration(ADP) 0.001 M, specific enz. activity 5e-06 to 5.5e-06 katal g^-1
  Phosphoenolpyruvate + ADP => Pyruvate + ATP; tissue liver; activated by Fructose 1,6-bisphosphate; rate law Michaelis-Menten; pH 7, 30 °C; Km(Phosphoenolpyruvate) 3.6e-05 M, specific enz. activity 5e-06 to 5.5e-06 katal g^-1, concentration(ADP) 0.001 M, concentration(Fructose 1,6-bisphosphate) 0.0005 M
  ADP + Phosphoenolpyruvate => Pyruvate + ATP; tissue liver; rate law Michaelis-Menten; pH 7, 30 °C; specific enz. activity 5e-06 to 5.5e-06 katal g^-1, concentration(Phosphoenolpyruvate) 0.001 M, Km(ADP) 0.0007 M
Rattus norvegicus: pyruvate kinase (EC 2.7.1.40), Pklr (P12928). Source: Pyruvate kinase isozymes in various tissues of rat, and increase of spleen-type pyruvate kinase in liver by injecting chromatins from spleen and tumor (PMID 939757).
  ADP + Phosphoenolpyruvate => ATP + Pyruvate; tissue liver; rate law Hill Cooperativity; pH 7.5, 24 °C; Hill coefficient(Phosphoenolpyruvate) 2, concentration(ADP) 0.002 M, S_half(Phosphoenolpyruvate) 0.0015 M
  Phosphoenolpyruvate + ADP => Pyruvate + ATP; tissue liver; activated by Fructose 1,6-bisphosphate; rate law Michaelis-Menten; pH 7.5, 24 °C; Km(Phosphoenolpyruvate) 0.0001 M, concentration(Fructose 1,6-bisphosphate) 0.0001 M, concentration(ADP) 0.002 M
  Phosphoenolpyruvate + ADP => ATP + Pyruvate; tissue liver; rate law Hill Cooperativity; pH 7.5, 24 °C; concentration(ADP) 0.002 M, S_half(Phosphoenolpyruvate) 0.0015 M, Hill coefficient(Phosphoenolpyruvate) 2
  ADP + Phosphoenolpyruvate => ATP + Pyruvate; tissue liver; activated by Fructose 1,6-bisphosphate; rate law Michaelis-Menten; pH 7.5, 24 °C; concentration(ADP) 0.002 M, concentration(Fructose 1,6-bisphosphate) 0.0001 M, Km(Phosphoenolpyruvate) 0.0001 M
  ADP + Phosphoenolpyruvate => ATP + Pyruvate; tissue liver; rate law Hill Cooperativity; pH 7.5, 24 °C; Hill coefficient(Phosphoenolpyruvate) 2, S_half(Phosphoenolpyruvate) 0.0015 M, concentration(ADP) 0.002 M
Rattus norvegicus: pyruvate kinase (EC 2.7.1.40), Pklr (P12928), Pkm (P11980). Source: Control of glucose utilization in working perfused rat heart (PMID 7929251).
  ATP + Pyruvate => ADP + Phosphoenolpyruvate; tissue heart; rate law Michaelis-Menten; pH 7.2, 38 °C; Vmax 1.05e-05 M s^-1, Km(Pyruvate) 0.01 M
  Phosphoenolpyruvate + ADP => Pyruvate + ATP; tissue heart; rate law Reversible Michaelis-Menten; pH 7.2, 38 °C; Km(Pyruvate) 0.01 M, Vmax 1.05e-05 M s^-1, Km(Phosphoenolpyruvate) 0.00011 M, Vmax 0.009433 ± 0.00031 M s^-1
Ricinus communis: pyruvate kinase (EC 2.7.1.40).
  Phosphoenolpyruvate + ADP => ATP + Pyruvate; rate law Competitive inhibition; pH 7.2, 30 °C; concentration(ADP) 0.001 M, concentration(Phosphoenolpyruvate) 0 to 0.002 M, Ki(Isocitrate) 0.004 M
  Phosphoenolpyruvate + ADP => Pyruvate + ATP; rate law Competitive inhibition; pH 7.2, 30 °C; concentration(Phosphoenolpyruvate) 0 to 0.002 M, concentration(ADP) 0.001 M, Ki(AMP) 0.0032 M
  Phosphoenolpyruvate + ADP => ATP + Pyruvate; rate law Mixed inhibition; pH 7.2, 30 °C; concentration(ADP) 0.001 M, Ki(ADP) 0.0067 M, concentration(Phosphoenolpyruvate) 0 to 0.002 M, Ki(ADP) 0.0028 M
  ADP + Phosphoenolpyruvate => ATP + Pyruvate; rate law Mixed product inhibition; pH 7.2, 30 °C; Ki(ATP) 0.005 M, concentration(ADP) 0.001 M, Ki(ATP) 0.01 M, concentration(Phosphoenolpyruvate) 0 to 0.002 M
  ADP + Phosphoenolpyruvate => Pyruvate + ATP; rate law Mixed product inhibition; pH 7.2, 30 °C; concentration(Phosphoenolpyruvate) 0.002 M, concentration(ADP) 0 to 0.001 M, Ki(ATP) 0.0038 M, Ki(ATP) 0.0096 M
  ADP + Phosphoenolpyruvate => Pyruvate + ATP; rate law Competitive inhibition; pH 7.2, 30 °C; Ki(Ca2+) 0.0025 M, concentration(ADP) 0.001 M, concentration(Phosphoenolpyruvate) 0.002 M
  ADP + Phosphoenolpyruvate => Pyruvate + ATP; rate law Hill Cooperativity; pH 7.2, 30 °C; S_half(ADP) 0.00016 M, concentration(Phosphoenolpyruvate) 0.002 M, Hill coefficient(ADP) 1.79

Reaction: Pyruvate + ATP <-> Phosphoenolpyruvate + ADP (SABIO-RK)